Organism: Arabidopsis thaliana

Ligands in cell-cell communication lists:
- PAP3 (Purple acid phosphatase 3): listed by PlantPhoneDB; from IntAct

Receptor: AT5G12420